Binding of S-protein to ACE2 in enterocytes induces ACE2 dysregulation leading to gut dysbiosis
Adverse outcome pathway 428, AOP-Wiki. Short name: ACE2 dysregulation leads to gut dysbiosis
OECD status: Under Development

Abstract:
S-protein binding to ACE2 receptor induces dysregulation of ACE2 physiological functions in the intestines such as modulation of the local renin-angiotensin signaling (RAS) system (10.1152/ajpgi.00099.202) or as a chaperone for dietary amino acid (AA) transporters in the intestines, such as the tryptophan transporter B0AT1 (Slc6a19) (10.1042/CS20200477; 10.1053/j.gastro.2008.10.055). The gastrointestinal RAS appears to be involved in numerous processes in the gut including AA, fluid and electrolyte absorption and secretion (10.1111/j.1365-2036.2011.04971.x.). Besides, the gut microbiota is influenced by the host intestinal AA metabolism as gut bacteria use dietary AA for protein synthesis (10.1038/s41598-020-74122-9).

Events in order:
1. Molecular initiating event: Binding to ACE2 [molecular level]
2. Key event: Dysregulation, ACE2 expression and activity [molecular level]
3. Key event: Gut microbiota, alteration [organ level]

Causal links:
- Binding to ACE2 -> Dysregulation, ACE2 expression and activity (adjacent, evidence moderate)
- Dysregulation, ACE2 expression and activity -> Gut microbiota, alteration (adjacent, evidence moderate, quantitative understanding moderate)

Background:
AOP428 has been developed within the CIAO project - "Modelling the Pathogenesis of COVID-19 Using the Adverse Outcome Pathway (AOP)". The overall goal is to organize the vast amount of data that is constantly evolving as a result of the COVID-19 pandemic and identify uncertainties and knowledge gaps that may be missing using the AOP framework. Many AOPs were developed in the CIAO project, each AOP focusing on a specific element of the SARS-COV-2 virus responses in humans.
AOP428 focuses on the alteration of the gut microbiota via ACE2 dysregulation in the gut.

Evidence for chemical initiation (Binding to ACE2):
Receptor recognition is an essential determinant of molecular level in this AOP. ACE2 was reported as an entry receptor for SARS-CoV-2. The viral entry process is mediated by the envelope-embedded surface-located spike (S) glycoprotein. Jun Lan and Walls, A.C et al (Nature 581, 215–220; Cell 180, 281–292) demonstrated a critical initial step of infection at the molecular level from the interaction of ACE2 and S protein. ACE2 has shown that receptor binding affinity to S protein is nM range. To elucidate the interaction between the SARS-CoV-2 RBD and ACE2 at a higher resolution, they also determined the structure of the SARS-CoV-2 RBD–ACE2 complex using X-ray crystallography. The expression and distribution of the ACE2 in human body may indicate the potential infection of SARS-CoV-2. Through the developed single-cell RNA sequencing (scRNA-Seq) technique and single-cell transcriptomes based on the public database, researchers analyzed the ACE2 RNA expression profile at single-cell resolution. High ACE2 expression was identified in type II alveolar cells (Zou, X. et al. Front. Med.2020)
SARS-CoV-2 belongs to the Coronaviridae family, which includes evolutionary related enveloped (+) strand RNA viruses of vertebrates, such as seasonal common coronaviruses, SARS-CoV and CoV-NL63, SARS-CoV (Kim Young Jun et al)
Human viruses strains | Genus | Major cell receptor | First report | Animal reservoir | Intermediate host | Pathology | Diagnostic test | Evidence
HCoV-NL63 | Alphacoronavirus | ACE2 | 2004 | Bat | Unknown | Mild respiratory tract illness | RT-PCR, IF, ELISA, WB | Strong
SARS-CoV | Betacoronavirus | ACE2 | 2003 | Bat | Pangolin | Severe acute respiratory syndrome | RT-PCR, IF, ELISA, WB | Strong
SARS-CoV-2 | Betacoronavirus | ACE2 | 2020 | Bat | Pangolin | Severe acute respiratory syndrome | RT-PCR, IF, ELISA, WB | Strong

Known modulating factors:
Modulating Factor (MF) | Influence or Outcome | KER(s) involved
| |